# 2-Oxosuberate <=> 7-Oxoheptanoic acid + CO2
KEGG reaction R08328

[Equation]
2-Oxosuberate <=> 7-Oxoheptanoic acid + CO2

[Compounds]
  CO2 (C00011, CO2)
  2-Oxosuberate (C16589, C8H12O5)
  7-Oxoheptanoic acid (C16590, C7H12O3)

[Substrate-product pairs]
  2-Oxosuberate / 7-Oxoheptanoic acid (RC00506)

[Pathways]
  Methane metabolism (map00680)
  Metabolic pathways (map01100)
  Microbial metabolism in diverse environments (map01120)

[Comment]
  enzyme not yet characterized

[References]
  Howell DM et al. Identification of enzymes homologous to isocitrate dehydrogenase that are involved in coenzyme B and leucine biosynthesis in methanoarchaea. J Bacteriol 182:5013-6 (2000) PMID:10940051
